Glycogen biosynthesis in Streptococcus equi subsp. equi (strain 4047)

Class: Glycan biosynthesis

Member: Glycogen synthase, gene glgA (SEQ_0913), UniProt C0M712, EC 2.4.1.21
  [(1->4)-alpha-D-glucosyl](n) + ADP-alpha-D-glucose = [(1->4)-alpha-D-glucosyl](n+1) + ADP + H(+) [RHEA:18189]
  Function: Synthesizes alpha-1,4-glucan chains using ADP-glucose.
  Evidence for the pathway: by sequence model
